hydroperoxide dehydratase
Rhea reaction RHEA:25074

Enzyme classification: EC 4.2.1.92, hydroperoxide dehydratase
Equation: (13S)-hydroperoxy-(9Z,11E,15Z)-octadecatrienoate = (9Z,13S,15Z)-12,13-epoxyoctadeca-9,11,15-trienoate + H2O
Left side:
- (13S)-hydroperoxy-(9Z,11E,15Z)-octadecatrienoate [(9Z,11E,13S,15Z)-13-hydroperoxyoctadeca-9,11,15-trienoate]: CHEBI:58757; formula C18H29O4, charge -1; SMILES CC/C=C\C[C@@H](/C=C/C=C\CCCCCCCC(=O)[O-])OO
Right side:
- (9Z,13S,15Z)-12,13-epoxyoctadeca-9,11,15-trienoate: CHEBI:36438; formula C18H27O3, charge -1; SMILES CC/C=C\C[C@@H]1OC1=C/C=C\CCCCCCCC(=O)[O-]
- H2O [water]: CHEBI:15377; formula H2O, charge 0; SMILES O
Reaction SMILES (left to right): CC/C=C\C[C@@H](/C=C/C=C\CCCCCCCC(=O)[O-])OO>>[H]C(/C=C\CCCCCCCC(=O)[O-])=C1O[C@H]1C/C=C\CC.[H]O[H]
Status: approved, chemically balanced.
Gene Ontology function: GO:0009978 allene oxide synthase activity
Cross-references: MetaCyc RXN1F-19; KEGG R07863

Enzymes curated in Swiss-Prot (10 proteins, 5 organisms):
- Arabidopsis thaliana (Mouse-ear cress): CYP74A, Allene oxide synthase, chloroplastic (Q96242; physiological direction left-to-right; experimental; PMID:8756596)
- Oryza sativa subsp. japonica (Rice): CYP74A4, Allene oxide synthase 4 (Q6Z6K9; physiological direction left-to-right; by similarity); CYP74A3, Allene oxide synthase 3 (Q6Z6L1); CYP74A2, Allene oxide synthase 2 (Q7XYS3; physiological direction left-to-right; experimental; PMID:12596875); CYP74A1, Allene oxide synthase 1, chloroplastic (Q7Y0C8; physiological direction left-to-right; by similarity)
- Solanum lycopersicum (Tomato) (Lycopersicon esculentum): AOS1, Allene oxide synthase 1, chloroplastic (K4BV52; physiological direction left-to-right; experimental; PMID:10759530); AOS3, Allene oxide synthase 3 (Q8GZP5; physiological direction left-to-right; experimental; PMID:12351632); AOS2, Allene oxide synthase 2, chloroplastic (Q9LLB0; physiological direction left-to-right; experimental; PMID:10859201)
- Linum usitatissimum (Flax) (Linum humile): CYP74A, Allene oxide synthase, chloroplastic (P48417; physiological direction left-to-right; by similarity)
- Parthenium argentatum (Guayule rubber plant): CYP74A2, Allene oxide synthase CYP74A2 (Q40778; physiological direction left-to-right; by similarity)

Literature: PMID:9302294, PMID:3178850, PMID:8756596, PMID:15625113
